gabrb2a (ZFIN:ZDB-GENE-030131-8196)
Organism: Danio rerio
Type: Gene Ontology causal activity model

Annotated activities:
- gabrb2a acts causally upstream of or within protein heterotrimerization [PMID 30580138]
Other statements:
- gabrb2a (contributes to GABA-gated chloride ion channel activity) [PMID 30580138]